Reaction class: C5a-C6a:N1b+*-*+O6a:C1c+O5a-C1c+O6a; N1b-N1b:C5a+*-*+C5a:C1c-C1c
KEGG reaction class RC02941 (atom-type changes at the reaction centre, the different atoms and the matched atoms)

Substrate-product pairs
S-(2-Hydroxyethyl)glutathione / S-(2-Hydroxyethyl)-N-acetyl-L-cysteine
(1R)-Hydroxy-(2R)-glutathionyl-1,2-dihydronaphthalene / (1R)-Hydroxy-(2R)-N-acetyl-L-cysteinyl-1,2-dihydronaphthalene
(1R)-Glutathionyl-(2R)-hydroxy-1,2-dihydronaphthalene / (1R)-N-Acetyl-L-cysteinyl-(2R)-hydroxy-1,2-dihydronaphthalene
(1S)-Hydroxy-(2S)-glutathionyl-1,2-dihydronaphthalene / (1S)-Hydroxy-(2S)-N-acetyl-L-cysteinyl-1,2-dihydronaphthalene

Reactions
S-(2-Hydroxyethyl)glutathione <=> S-(2-Hydroxyethyl)-N-acetyl-L-cysteine (R07118)
(1R)-Hydroxy-(2R)-glutathionyl-1,2-dihydronaphthalene <=> (1R)-Hydroxy-(2R)-N-acetyl-L-cysteinyl-1,2-dihydronaphthalene (R07005)
(1R)-Glutathionyl-(2R)-hydroxy-1,2-dihydronaphthalene <=> (1R)-N-Acetyl-L-cysteinyl-(2R)-hydroxy-1,2-dihydronaphthalene (R07006)
(1S)-Hydroxy-(2S)-glutathionyl-1,2-dihydronaphthalene <=> (1S)-Hydroxy-(2S)-N-acetyl-L-cysteinyl-1,2-dihydronaphthalene (R07008)
